APC/C complex
Homo sapiens, CORUM

Synonyms: Anaphase-promoting complex/cyclosome
Functions: chromosome segregation; exit from mitosis
Cell line: HeLa cells, arrested in mitosis
Purification: affinity chromatography technology; ion exchange chromatography
Reference: PMID 11859075

Subunits (7):
- ANAPC1 (anaphase promoting complex subunit 1): Anaphase-promoting complex subunit 1
- ANAPC2 (anaphase promoting complex subunit 2): Anaphase-promoting complex subunit 2
- ANAPC5 (anaphase promoting complex subunit 5): Anaphase-promoting complex subunit 5
- ANAPC7 (anaphase promoting complex subunit 7): Anaphase-promoting complex subunit 7
- CDC16 (cell division cycle 16): Cell division cycle protein 16 homolog
- CDC23 (cell division cycle 23): Cell division cycle protein 23 homolog
- CDC27 (cell division cycle 27): Cell division cycle protein 27 homolog
